Air Pollutants (part 61 of 72)
Homo sapiens, Comparative Toxicogenomics Database, MeSH D000393

- N-(N-(3,5-difluorophenacetyl)alanyl)phenylglycine tert-butyl ester inhibits the reaction [[Air Pollutants results in increased abundance of Particulate Matter] which results in decreased expression of TIMP2 protein] (PMID 39671242)
- [Air Pollutants results in increased abundance of Particulate Matter analog] which results in decreased expression of TIMP3 mRNA (PMID 38156290)
- [Air Pollutants results in increased abundance of Particulate Matter] which results in decreased expression of TIMP3 mRNA (PMID 38156290)
- [Air Pollutants results in increased abundance of Particulate Matter analog] which results in increased expression of TIMP4 mRNA (PMID 38156290)
- [Air Pollutants results in increased abundance of Particulate Matter] which results in increased expression of TINAGL1 mRNA (PMID 37586242)
- [Air Pollutants results in increased abundance of [Acrolein co-treated with methacrylaldehyde co-treated with alpha-pinene co-treated with Ozone]] which results in increased expression of TINF2 mRNA (PMID 32699268)
- [Air Pollutants results in increased abundance of Ozone] which affects the expression of TINF2 mRNA (PMID 35430440)
- [Air Pollutants results in increased abundance of Particulate Matter analog] which results in increased expression of TIPARP mRNA (PMID 38156290)
- [Air Pollutants results in increased abundance of Particulate Matter] which results in decreased expression of TIPARP mRNA (PMID 37586242)
- [Air Pollutants results in increased abundance of Particulate Matter] which results in increased expression of TIPARP mRNA (PMID 36685853, 38156290)
- [Air Pollutants results in increased abundance of Particulate Matter] which results in decreased expression of TIPIN mRNA (PMID 37586242)
- [Air Pollutants results in increased abundance of Ozone] which affects the expression of TIPRL mRNA (PMID 35430440)
- [Air Pollutants results in increased abundance of Particulate Matter] which results in decreased expression of TIRAP-AS1 mRNA (PMID 38156290)
- [Smoke results in increased abundance of Air Pollutants] which results in decreased expression of TJP1 mRNA (PMID 38245732)
- [Air Pollutants results in increased abundance of [Acrolein co-treated with methacrylaldehyde co-treated with alpha-pinene co-treated with Ozone]] which results in decreased expression of and results in increased oxidation of TJP2 mRNA (PMID 32699268)
- [Air Pollutants results in increased abundance of Ozone] which affects the expression of TJP2 mRNA (PMID 35430440)
- [Air Pollutants results in increased abundance of Particulate Matter analog] which results in decreased expression of TJP3 mRNA (PMID 38156290)
- [Air Pollutants results in increased abundance of Particulate Matter] which results in decreased expression of TJP3 mRNA (PMID 38156290)
- [Air Pollutants results in increased abundance of Particulate Matter] which results in increased expression of TJP3 mRNA (PMID 37586242)
- [Smoke results in increased abundance of Air Pollutants] which results in increased expression of TJP3 mRNA (PMID 38245732)
- [Air Pollutants results in increased abundance of Particulate Matter] which results in increased expression of TKT mRNA (PMID 30278417)
- [Air Pollutants results in increased abundance of Particulate Matter] which results in decreased expression of TLCD3A mRNA (PMID 37586242)
- [Air Pollutants results in increased abundance of Particulate Matter] which results in increased expression of TLCD3B mRNA (PMID 37586242)
- [Air Pollutants results in increased abundance of Particulate Matter] which results in increased expression of TLDC2 mRNA (PMID 37586242)
- [Air Pollutants results in increased abundance of Particulate Matter analog] which results in decreased expression of TLE2 mRNA (PMID 38156290)
- [Air Pollutants results in increased abundance of Particulate Matter] which results in decreased expression of TLE2 mRNA (PMID 38156290)
- [Air Pollutants results in increased abundance of [Acrolein co-treated with methacrylaldehyde co-treated with alpha-pinene co-treated with Ozone]] which results in increased expression of TLE3 mRNA (PMID 32699268)
- [Air Pollutants results in increased abundance of Ozone] which affects the expression of TLE3 mRNA (PMID 35430440)
- [Air Pollutants results in increased abundance of Ozone] which affects the expression of TLE4 mRNA (PMID 35430440)
- [Air Pollutants results in increased abundance of Particulate Matter] which results in decreased expression of TLE5 mRNA (PMID 38156290)
- [Air Pollutants results in increased abundance of Particulate Matter] which results in increased expression of TLE5 mRNA (PMID 37586242)
- [Air Pollutants results in increased abundance of Particulate Matter] which results in decreased expression of TLE7 mRNA (PMID 38200189)
- [Air Pollutants results in increased abundance of Particulate Matter] which results in decreased expression of TLN1 mRNA (PMID 38200189)
- [Air Pollutants results in increased abundance of [Acrolein co-treated with methacrylaldehyde co-treated with alpha-pinene co-treated with Ozone]] which results in decreased expression of and results in increased oxidation of TLN2 mRNA (PMID 32699268)
- [Air Pollutants results in increased abundance of [Carbon co-treated with Particulate Matter]] which results in increased expression of TLR2 mRNA (PMID 31268311)
- [Air Pollutants results in increased abundance of Particulate Matter analog] which results in increased expression of TLR2 mRNA (PMID 38156290)
- [Air Pollutants results in increased abundance of [Particulate Matter co-treated with Carbon co-treated with Sulfur Dioxide co-treated with Nitrogen Oxides]] which results in increased expression of TLR2 mRNA (PMID 31268311)
- [Air Pollutants results in increased abundance of Particulate Matter] which results in increased expression of TLR2 mRNA (PMID 38156290)
- [Air Pollutants results in increased abundance of Particulate Matter] which results in decreased expression of TLR3 mRNA (PMID 38156290)
- [Air Pollutants results in increased abundance of [Acrolein co-treated with methacrylaldehyde co-treated with alpha-pinene co-treated with Ozone]] which results in decreased expression of TLR4 mRNA (PMID 32699268)
- [Air Pollutants results in increased abundance of Particulate Matter] which results in decreased expression of TLR4 mRNA (PMID 38156290)
- [Air Pollutants results in increased abundance of Particulate Matter] which results in increased expression of TLR4 protein (PMID 35795853)
- [Air Pollutants results in increased abundance of Sulfur Dioxide] which results in decreased expression of TLR4 mRNA (PMID 32248990)
- salvianolic acid B inhibits the reaction [[Air Pollutants results in increased abundance of Particulate Matter] which results in increased expression of TLR4 protein] (PMID 35795853)
- ST2825 inhibits the reaction [[Air Pollutants results in increased abundance of Particulate Matter] which results in increased expression of TLR4 protein] (PMID 35795853)
- [Smoke results in increased abundance of Air Pollutants] which results in decreased expression of TLR5 mRNA (PMID 38245732)
- [Air Pollutants results in increased abundance of Ozone] which affects the expression of TLR8 mRNA (PMID 35430440)
- [Air Pollutants results in increased abundance of Particulate Matter] which results in increased expression of TLX1 mRNA (PMID 37586242)
- [Air Pollutants results in increased abundance of Particulate Matter] which results in increased expression of TLX2 mRNA (PMID 37586242)
- [Air Pollutants results in increased abundance of Particulate Matter] which results in decreased expression of TM2D1 mRNA (PMID 37586242)
- [Air Pollutants results in increased abundance of Particulate Matter] which results in decreased expression of TM2D2 mRNA (PMID 37586242)
- [Air Pollutants results in increased abundance of Particulate Matter] which results in decreased expression of TM2D3 mRNA (PMID 37586242)
- [Air Pollutants results in increased abundance of Particulate Matter] which results in decreased expression of TM4SF1 mRNA (PMID 38156290)
- [Air Pollutants results in increased abundance of Particulate Matter] which results in increased expression of TM4SF19 mRNA (PMID 38156290)
- [Smoke results in increased abundance of Air Pollutants] which results in increased expression of TM4SF19 mRNA (PMID 38245732)
- [Air Pollutants results in increased abundance of Particulate Matter] which results in decreased expression of TM6SF1 mRNA (PMID 37586242)
- [Air Pollutants results in increased abundance of Particulate Matter] which results in increased expression of TM6SF1 mRNA (PMID 38156290)
- [Air Pollutants results in increased abundance of [Acrolein co-treated with methacrylaldehyde co-treated with alpha-pinene co-treated with Ozone]] which results in increased oxidation of TM7SF2 mRNA (PMID 32699268)
- [Air Pollutants results in increased abundance of Particulate Matter] which results in decreased expression of TM7SF2 mRNA (PMID 38156290)
- [Smoke results in increased abundance of Air Pollutants] which results in increased expression of TM9SF1 mRNA (PMID 38245732)
- [Air Pollutants results in increased abundance of Particulate Matter] which results in decreased expression of TM9SF2 mRNA (PMID 37586242)
- [Air Pollutants results in increased abundance of Particulate Matter] which results in decreased expression of TMA16 mRNA (PMID 37586242)
- [Smoke results in increased abundance of Air Pollutants] which results in decreased expression of TMA16 mRNA (PMID 38245732)
- [Air Pollutants results in increased abundance of Particulate Matter] which results in decreased expression of TMA7 mRNA (PMID 37586242)
- [Air Pollutants results in increased abundance of [Acrolein co-treated with methacrylaldehyde co-treated with alpha-pinene co-treated with Ozone]] which results in increased expression of and results in increased oxidation of TMBIM6 mRNA (PMID 32699268)
- [Air Pollutants results in increased abundance of Ozone] which affects the expression of TMBIM6 mRNA (PMID 35430440)
- [Air Pollutants results in increased abundance of Ozone] which affects the expression of TMC4 mRNA (PMID 35430440)
- [Air Pollutants results in increased abundance of Particulate Matter analog] which results in decreased expression of TMC5 mRNA (PMID 38156290)
- [Air Pollutants results in increased abundance of Particulate Matter] which results in decreased expression of TMC5 mRNA (PMID 38156290)
- [Air Pollutants results in increased abundance of Particulate Matter] which results in increased expression of TMC5 mRNA (PMID 37586242)
- [Air Pollutants results in increased abundance of [Acrolein co-treated with methacrylaldehyde co-treated with alpha-pinene co-treated with Ozone]] which results in increased expression of TMC6 mRNA (PMID 32699268)
- [Air Pollutants results in increased abundance of Ozone] which affects the expression of TMC6 mRNA (PMID 35430440)
- [Air Pollutants results in increased abundance of Particulate Matter] which results in increased expression of TMC6 mRNA (PMID 37586242)
- [Air Pollutants results in increased abundance of Particulate Matter] which results in increased expression of TMC8 mRNA (PMID 37586242)
- [Air Pollutants results in increased abundance of Particulate Matter] which results in decreased expression of TMCO1 mRNA (PMID 37586242)
- [Air Pollutants results in increased abundance of Ozone] which affects the expression of TMCO4 mRNA (PMID 35430440)
- [Air Pollutants results in increased abundance of Particulate Matter] which results in decreased expression of TMCO6 mRNA (PMID 37586242)
- [Smoke results in increased abundance of Air Pollutants] which results in increased expression of TMCO6 mRNA (PMID 38245732)
- [Air Pollutants results in increased abundance of Particulate Matter] which results in decreased expression of TMDD1 mRNA (PMID 38200189)
- [[Coal results in increased abundance of Smoke] which results in increased abundance of Air Pollutants] which results in decreased expression of TMED10P1 mRNA (PMID 26468118)
- [Air Pollutants results in increased abundance of [Acrolein co-treated with methacrylaldehyde co-treated with alpha-pinene co-treated with Ozone]] which results in increased oxidation of TMED2 mRNA (PMID 32699268)
- [Smoke results in increased abundance of Air Pollutants] which results in decreased expression of TMED7 mRNA (PMID 38245732)
- [Air Pollutants results in increased abundance of Particulate Matter] which results in decreased expression of TMED9 mRNA (PMID 37586242)
- [Air Pollutants results in increased abundance of Particulate Matter analog] which results in increased expression of TMEM106A mRNA (PMID 38156290)
- [Air Pollutants results in increased abundance of Particulate Matter] which results in increased expression of TMEM106A mRNA (PMID 38156290)
- [Smoke results in increased abundance of Air Pollutants] which results in decreased expression of TMEM106B mRNA (PMID 38245732)
- [Air Pollutants results in increased abundance of [Acrolein co-treated with methacrylaldehyde co-treated with alpha-pinene co-treated with Ozone]] which results in increased expression of TMEM106C mRNA (PMID 32699268)
- [Air Pollutants results in increased abundance of Particulate Matter] which results in decreased expression of TMEM109 mRNA (PMID 38156290)
- [Smoke results in increased abundance of Air Pollutants] which results in increased expression of TMEM109 mRNA (PMID 38245732)
- [Air Pollutants results in increased abundance of Particulate Matter] which results in decreased expression of TMEM117 mRNA (PMID 37586242)
- [Air Pollutants results in increased abundance of Ozone] which affects the expression of TMEM119 mRNA (PMID 35430440)
- [Air Pollutants results in increased abundance of Particulate Matter] which results in decreased expression of TMEM123 mRNA (PMID 37586242)
- [Air Pollutants results in increased abundance of Particulate Matter] which results in decreased expression of TMEM125 mRNA (PMID 38200189)
- [Smoke results in increased abundance of Air Pollutants] which results in increased expression of TMEM125 mRNA (PMID 38245732)
- [Air Pollutants results in increased abundance of Particulate Matter] which results in decreased expression of TMEM126A mRNA (PMID 37586242)
- [Air Pollutants results in increased abundance of Particulate Matter] which results in decreased expression of TMEM126B mRNA (PMID 37586242)
- [[Coal results in increased abundance of Smoke] which results in increased abundance of Air Pollutants] which results in decreased expression of TMEM126B mRNA (PMID 26468118)
- [Air Pollutants results in increased abundance of Particulate Matter] which results in decreased expression of TMEM128 mRNA (PMID 37586242)
- [Air Pollutants results in increased abundance of Particulate Matter] which results in decreased expression of TMEM129 mRNA (PMID 38156290)
- [Air Pollutants results in increased abundance of Particulate Matter] which results in decreased expression of TMEM130 mRNA (PMID 38156290)
- [Air Pollutants results in increased abundance of Particulate Matter] which results in increased expression of TMEM131 mRNA (PMID 37586242)
- [Smoke results in increased abundance of Air Pollutants] which results in increased expression of TMEM138 mRNA (PMID 38245732)
- [Air Pollutants results in increased abundance of Particulate Matter analog] which results in decreased expression of TMEM139 mRNA (PMID 38156290)
- [Air Pollutants results in increased abundance of Particulate Matter] which results in decreased expression of TMEM139 mRNA (PMID 38156290)
- [Air Pollutants results in increased abundance of Particulate Matter] which results in decreased expression of TMEM14A mRNA (PMID 37586242, 38156290)
- [Air Pollutants results in increased abundance of [Acrolein co-treated with methacrylaldehyde co-treated with alpha-pinene co-treated with Ozone]] which results in increased oxidation of TMEM14B mRNA (PMID 32699268)
- [Air Pollutants results in increased abundance of Particulate Matter] which results in decreased expression of TMEM14B mRNA (PMID 37586242)
- [Air Pollutants results in increased abundance of Particulate Matter] which results in decreased expression of TMEM14C mRNA (PMID 37586242)
- [Smoke results in increased abundance of Air Pollutants] which results in decreased expression of TMEM14C mRNA (PMID 38245732)
- [Air Pollutants results in increased abundance of Particulate Matter analog] which results in increased expression of TMEM154 mRNA (PMID 38156290)
- [Air Pollutants results in increased abundance of Particulate Matter] which results in increased expression of TMEM154 mRNA (PMID 38156290)
- [Air Pollutants results in increased abundance of Particulate Matter analog] which results in increased expression of TMEM156 mRNA (PMID 38156290)
- [Air Pollutants results in increased abundance of Particulate Matter] which results in increased expression of TMEM156 mRNA (PMID 36685853, 38156290)
- [Air Pollutants results in increased abundance of Particulate Matter analog] which results in decreased expression of TMEM158 mRNA (PMID 38156290)
- [Air Pollutants results in increased abundance of Particulate Matter] which results in decreased expression of TMEM158 mRNA (PMID 37586242, 38156290)
- [Air Pollutants results in increased abundance of Ozone] which affects the expression of TMEM160 mRNA (PMID 35430440)
- [Air Pollutants results in increased abundance of Particulate Matter] which results in decreased expression of TMEM160 mRNA (PMID 38156290)
- [Air Pollutants results in increased abundance of [Acrolein co-treated with methacrylaldehyde co-treated with alpha-pinene co-treated with Ozone]] which results in increased oxidation of TMEM161A mRNA (PMID 32699268)
- [Air Pollutants results in increased abundance of [Acrolein co-treated with methacrylaldehyde co-treated with alpha-pinene co-treated with Ozone]] which results in increased expression of TMEM161B mRNA (PMID 32699268)
- [[Coal results in increased abundance of Smoke] which results in increased abundance of Air Pollutants] which results in decreased expression of TMEM161B mRNA (PMID 26468118)
- [Air Pollutants results in increased abundance of [Acrolein co-treated with methacrylaldehyde co-treated with alpha-pinene co-treated with Ozone]] which results in increased oxidation of TMEM167A mRNA (PMID 32699268)
- [Air Pollutants results in increased abundance of Particulate Matter] which results in decreased expression of TMEM167A mRNA (PMID 37586242)
- [[Coal results in increased abundance of Smoke] which results in increased abundance of Air Pollutants] which results in decreased expression of TMEM167A mRNA (PMID 26468118)
- [Air Pollutants results in increased abundance of Particulate Matter] which results in decreased expression of TMEM167B mRNA (PMID 37586242)
- [Air Pollutants results in increased abundance of Particulate Matter] which results in decreased expression of TMEM17 mRNA (PMID 37586242)
- [Smoke results in increased abundance of Air Pollutants] which results in increased expression of TMEM175 mRNA (PMID 38245732)
- TMEM175 gene SNP affects the susceptibility to [Air Pollutants results in increased abundance of Nitrogen Oxides] (PMID 38970158)
- TMEM175 gene SNP affects the susceptibility to [Air Pollutants results in increased abundance of Particulate Matter] (PMID 38970158)
- [Air Pollutants results in increased abundance of Particulate Matter] which results in increased expression of TMEM176B mRNA (PMID 37586242)
- [Air Pollutants results in increased abundance of Particulate Matter analog] which results in decreased expression of TMEM178B mRNA (PMID 38156290)
- [Air Pollutants results in increased abundance of Particulate Matter] which results in decreased expression of TMEM178B mRNA (PMID 38156290)
- [Air Pollutants results in increased abundance of Ozone] which affects the expression of TMEM18 mRNA (PMID 35430440)
- [Air Pollutants results in increased abundance of Particulate Matter] which results in increased expression of TMEM182 mRNA (PMID 38156290)
- [Air Pollutants results in increased abundance of Ozone] which affects the expression of TMEM184B mRNA (PMID 35430440)
- [Air Pollutants results in increased abundance of Particulate Matter] which results in decreased expression of TMEM184C mRNA (PMID 37586242)
- [Air Pollutants results in increased abundance of Particulate Matter] which results in decreased expression of TMEM186 mRNA (PMID 37586242)
- [Air Pollutants results in increased abundance of Particulate Matter] which results in decreased expression of TMEM19 mRNA (PMID 38156290)
- [Air Pollutants results in increased abundance of Particulate Matter] which results in increased expression of TMEM190 mRNA (PMID 37586242)
- [Smoke results in increased abundance of Air Pollutants] which results in increased expression of TMEM190 mRNA (PMID 38245732)
- [Air Pollutants results in increased abundance of Particulate Matter] which results in decreased expression of TMEM192 mRNA (PMID 37586242)
- [Air Pollutants results in increased abundance of Particulate Matter] which results in increased expression of TMEM192 mRNA (PMID 38156290)
- [Air Pollutants results in increased abundance of Particulate Matter] which results in decreased expression of TMEM200A mRNA (PMID 37586242)
- [Air Pollutants results in increased abundance of Particulate Matter] which results in decreased expression of TMEM200B mRNA (PMID 37586242)
- [Air Pollutants results in increased abundance of Particulate Matter] which results in decreased expression of TMEM203 mRNA (PMID 37586242)
- [Air Pollutants results in increased abundance of Particulate Matter] which results in decreased expression of TMEM208 mRNA (PMID 37586242)
- [Air Pollutants results in increased abundance of [Acrolein co-treated with methacrylaldehyde co-treated with alpha-pinene co-treated with Ozone]] which results in decreased expression of TMEM209 mRNA (PMID 32699268)
- [Air Pollutants results in increased abundance of Ozone] which affects the expression of TMEM209 mRNA (PMID 35430440)
- [Air Pollutants results in increased abundance of Particulate Matter] which results in increased expression of TMEM209 mRNA (PMID 38156290)
- [[Coal results in increased abundance of Smoke] which results in increased abundance of Air Pollutants] which results in decreased expression of TMEM209 mRNA (PMID 26468118)
- [Air Pollutants results in increased abundance of Particulate Matter] which results in increased expression of TMEM212 mRNA (PMID 37586242)
- [Smoke results in increased abundance of Air Pollutants] which results in increased expression of TMEM212 mRNA (PMID 38245732)
- [Air Pollutants results in increased abundance of [Acrolein co-treated with methacrylaldehyde co-treated with alpha-pinene co-treated with Ozone]] which results in increased oxidation of TMEM214 mRNA (PMID 32699268)
- [Air Pollutants results in increased abundance of Ozone] which affects the expression of TMEM214 mRNA (PMID 35430440)
- [Air Pollutants results in increased abundance of Particulate Matter] which results in increased expression of TMEM214 mRNA (PMID 37586242)
- [Smoke results in increased abundance of Air Pollutants] which results in increased expression of TMEM214 mRNA (PMID 38245732)
- [Air Pollutants results in increased abundance of Ozone] which affects the expression of TMEM216 mRNA (PMID 35430440)
- [Air Pollutants results in increased abundance of Particulate Matter] which results in increased expression of TMEM217 mRNA (PMID 38156290)
- [Air Pollutants results in increased abundance of Particulate Matter] which results in decreased expression of TMEM220 mRNA (PMID 37586242)
- [Air Pollutants results in increased abundance of Particulate Matter] which results in increased expression of TMEM225B mRNA (PMID 38156290)
- [Air Pollutants results in increased abundance of Ozone] which affects the expression of TMEM229B mRNA (PMID 35430440)
- [Air Pollutants results in increased abundance of [Acrolein co-treated with methacrylaldehyde co-treated with alpha-pinene co-treated with Ozone]] which results in decreased expression of TMEM230 mRNA (PMID 32699268)
- [Air Pollutants results in increased abundance of Particulate Matter analog] which results in increased expression of TMEM231 mRNA (PMID 38156290)
- [Air Pollutants results in increased abundance of Particulate Matter] which results in decreased expression of TMEM231 mRNA (PMID 37586242)
- [Air Pollutants results in increased abundance of Particulate Matter] which results in increased expression of TMEM231 mRNA (PMID 38156290)
- [Smoke results in increased abundance of Air Pollutants] which results in increased expression of TMEM231 mRNA (PMID 38245732)
- [Smoke results in increased abundance of Air Pollutants] which results in increased expression of TMEM232 mRNA (PMID 38245732)
- [Air Pollutants results in increased abundance of Ozone] which affects the expression of TMEM234 mRNA (PMID 35430440)
- [Air Pollutants results in increased abundance of Particulate Matter] which results in decreased expression of TMEM237 mRNA (PMID 37586242)
- [Air Pollutants results in increased abundance of Ozone] which affects the expression of TMEM238 mRNA (PMID 35430440)
- [Air Pollutants results in increased abundance of Particulate Matter] which results in decreased expression of TMEM243 mRNA (PMID 37586242)
- [Air Pollutants results in increased abundance of Particulate Matter] which results in decreased expression of TMEM250 mRNA (PMID 37586242)
- [Air Pollutants results in increased abundance of Particulate Matter] which results in decreased expression of TMEM251 mRNA (PMID 37586242)
- [Air Pollutants results in increased abundance of Particulate Matter] which results in decreased expression of TMEM255A mRNA (PMID 37586242)
- [Air Pollutants results in increased abundance of [Acrolein co-treated with methacrylaldehyde co-treated with alpha-pinene co-treated with Ozone]] which results in increased oxidation of TMEM259 mRNA (PMID 32699268)
- [Air Pollutants results in increased abundance of Ozone] which affects the expression of TMEM259 mRNA (PMID 35430440)
- [Air Pollutants results in increased abundance of Particulate Matter] which results in increased expression of TMEM259 mRNA (PMID 37586242)
- [Air Pollutants results in increased abundance of Particulate Matter] which results in decreased expression of TMEM26 mRNA (PMID 38156290)
- [Air Pollutants results in increased abundance of Particulate Matter] which results in decreased expression of TMEM260 mRNA (PMID 37586242)
- [Air Pollutants results in increased abundance of Ozone] which affects the expression of TMEM263 mRNA (PMID 35430440)
- [Air Pollutants results in increased abundance of Particulate Matter] which results in decreased expression of TMEM263 mRNA (PMID 37586242)
- [Air Pollutants results in increased abundance of Particulate Matter analog] which results in increased expression of TMEM268 mRNA (PMID 38156290)
- [Air Pollutants results in increased abundance of Particulate Matter] which results in decreased expression of TMEM268 mRNA (PMID 37586242)
- [Air Pollutants results in increased abundance of Particulate Matter] which results in increased expression of TMEM268 mRNA (PMID 38156290)
- [Air Pollutants results in increased abundance of Particulate Matter] which results in increased expression of TMEM30B mRNA (PMID 37586242, 38156290)
- [Air Pollutants results in increased abundance of Particulate Matter] which results in decreased expression of TMEM35A mRNA (PMID 37586242)
- [Smoke results in increased abundance of Air Pollutants] which results in decreased expression of TMEM35B mRNA (PMID 38245732)
- [Air Pollutants results in increased abundance of Particulate Matter analog] which results in decreased expression of TMEM37 mRNA (PMID 38156290)
- [Air Pollutants results in increased abundance of Particulate Matter] which results in decreased expression of TMEM37 mRNA (PMID 38156290)
- [Air Pollutants results in increased abundance of Particulate Matter] which results in decreased expression of TMEM38B mRNA (PMID 37586242)
- [Air Pollutants results in increased abundance of Particulate Matter] which results in increased expression of TMEM38B mRNA (PMID 38156290)
- [Air Pollutants results in increased abundance of Particulate Matter analog] which results in increased expression of TMEM39A mRNA (PMID 38156290)
- [Air Pollutants results in increased abundance of Particulate Matter] which results in increased expression of TMEM39A mRNA (PMID 38156290)
- [Air Pollutants results in increased abundance of Particulate Matter] which results in decreased expression of TMEM41B mRNA (PMID 37586242)
- [Air Pollutants results in increased abundance of Particulate Matter] which results in increased expression of TMEM41B mRNA (PMID 38156290)
- [Smoke results in increased abundance of Air Pollutants] which results in decreased expression of TMEM41B mRNA (PMID 38245732)
- [Air Pollutants results in increased abundance of Ozone] which affects the expression of TMEM42 mRNA (PMID 35430440)
- [Air Pollutants results in increased abundance of Particulate Matter] which results in decreased expression of TMEM45A mRNA (PMID 37586242, 38156290)
- [Air Pollutants results in increased abundance of Particulate Matter analog] which results in increased expression of TMEM45B mRNA (PMID 38156290)
- [Air Pollutants results in increased abundance of Particulate Matter] which results in increased expression of TMEM45B mRNA (PMID 38156290)
- [Smoke results in increased abundance of Air Pollutants] which results in increased expression of TMEM45B mRNA (PMID 38245732)
- [Air Pollutants results in increased abundance of Particulate Matter] which results in decreased expression of TMEM47 mRNA (PMID 37586242)
- [Air Pollutants results in increased abundance of [Acrolein co-treated with methacrylaldehyde co-treated with alpha-pinene co-treated with Ozone]] which results in increased oxidation of TMEM50B mRNA (PMID 32699268)
